Glucosinolate biosynthesis in Arabidopsis thaliana
Subsystem of Published model iRS1597, a genome-scale metabolic model of Arabidopsis thaliana. It holds 4 reactions and 2 genes.
The model file names no subsystems; reactions are grouped by the subsystem or pathway that their identifiers have in BiGG, VMH, KEGG or MetaCyc, so a group may be only a fragment of its pathway.

1. UDPglucose:thiohydroximate S-beta-D-glucosyltransferase
   UDP + Desulfoglucotropeolin ⇌ UDP-glucose + Phenylacetothiohydroximate  (cytoplasm)
   Genes: UGT74B1 [AT1G24100]

2. UDP-glucose:p-hydroxyphenylacetothiohydroximate
   UDP + p-Hydroxybenzyldesulphoglucosinolate ⇌ UDP-glucose + p-Hydroxyphenylacetothiohydroximate  (cytoplasm)
   Genes: UGT74B1 [AT1G24100]

3. UDP-glucose:4-methylthiobutylthiohydroximate
   UDP + H+ + 3-Methylthiopropyl-desulfoglucosinolate ⇌ UDP-glucose + 4-Methylthiobutylthiohydroximate  (cytoplasm)
   Genes: UGT74B1 [AT1G24100]

4. L-methionine:2-oxo-acid aminotransferase;
   L-Methionine + 2-Oxo acid ⇌ L-Amino acid + 4-Methylthio-2-oxobutanoic acid  (cytoplasm)
   Genes: AT1G77670